Pathway figure: Schematic representation of the HIF-1 hypoxia response pathway (modified from )
Paper: Immediate and Long-Term Responses of the Carotid Body to High Altitude. David F. Wilson, et al. High Alt Med Biol. ;6(2):97-111. PMC2784888, F4
Automatic matches of the figure's words to Homo sapiens gene names (unchecked): HIF1A, EPO, VEGFC, ARNT, VEGFA, VEGFD, VEGFB, HMOX2, PGF

Caption: Schematic representation of the HIF-1 hypoxia response pathway (modified from ). When oxygen decreases, the rate of proline hydroxylation decreases, leading to accumulation of HIF-1α. This binds to HIF-1β to form an α, β heterodimer. The HIF-1 1α/β heterodimer binds to and activates expression of various genes, including those encoding glycolytic enzymes (for anaerobic metabolism), VEGF (for angiogenesis), inducible nitric oxide synthase and heme-oxygenase-2 (for NO and CO production and vasodilatation), EPO (for erythropoiesis), and possibly tyrosine hydroxylase (for dopamine production to influence carotid body chemoreception). The products of these genes help the cell survive at low oxygen and/or act to restore normal oxygen levels. Some gene targets of HIF-1 are induced in most hypoxic cells, while others, like EPO, are only induced in specific tissues and hence also require tissue-specific regulators. Mitochondrial inhibitors suppressed HIF-1α and show HIF-1α signaling is coupled to mitochondrial respiratory chain function. Coupling is present through the energy requirements for synthesis of HIF-1α, but it is likely there are other links as well.
